MNXR205201: reaction in the MetaNetX namespace

Reaction: GDP + IV3-a-Neu5Ac,III4-a-Fuc-Lc4Cer ((Gal)2 (Glc)1 (GlcNAc)1 (LFuc)1 (Neu5Ac)1 (Cer)1) = GDP-L-fucose + IV3-a-Neu5Ac-Lc4Cer ((Gal)2 (Glc)1 (GlcNAc)1 (Neu5Ac)1 (Cer)1)
Not balanced or not checked.
Compounds:
- GDP (MNXM1103285; chebi:58189), C10H12N5O11P2, charge -3, SMILES NC1=NC2=C(N=CN2[C@@H]2O[C@H](COP(=O)([O-])OP(=O)([O-])[O-])[C@@H](O)[C@H]2O)C(=O)N1
- IV3-a-Neu5Ac,III4-a-Fuc-Lc4Cer ((Gal)2 (Glc)1 (GlcNAc)1 (LFuc)1 (Neu5Ac)1 (Cer)1) (MNXM1563759; vmhM:M01849), C12H17N4O6S*3, charge 0, SMILES [*][C@H](NC(=O)[C@H]([*])NC(=O)[C@H]([*])NC(=O)C(CCSC)NC=O)C(=O)O
- GDP-L-fucose (MNXM1364175; chebi:17009), C16H25N5O15P2, charge 0, SMILES C[C@@H]1OC(OP(=O)(O)OP(=O)(O)OC[C@H]2O[C@@H](N3C=NC4=C3N=C(N)NC4=O)[C@H](O)[C@@H]2O)[C@@H](O)[C@H](O)[C@@H]1O
- IV3-a-Neu5Ac-Lc4Cer ((Gal)2 (Glc)1 (GlcNAc)1 (Neu5Ac)1 (Cer)1) (MNXM1563741; vmhM:M00808), C52H91N2O23P2*5, charge -2, SMILES [*]CCCCCCCC(O)CC(=O)N[C@H]1[C@H](OC[C@H]2O[C@H](OP(=O)([O-])O)[C@H](NC(=O)CC(O)CCCCCCC[*])[C@@H](OC(=O)CC(O)CCCCCCC[*])[C@@H]2O)O[C@H](CO[*])[C@@H](OP(=O)([O-])O)[C@@H]1OC(=O)CC(O)CCCCCCC[*]

The same reaction in each source database:
- VMH HMR_0862: GDP-L-fucose(2-) + IV3-a-Neu5Ac-Lc4Cer ((Gal)2 (Glc)1 (GlcNAc)1 (Neu5Ac)1 (Cer)1) => GDP + IV3-a-Neu5Ac,III4-a-Fuc-Lc4Cer ((Gal)2 (Glc)1 (GlcNAc)1 (LFuc)1 (Neu5Ac)1 (Cer)1)
